Tamoxifen (part 2 of 2)
Rattus norvegicus, Comparative Toxicogenomics Database, MeSH D013629

- Tamoxifen inhibits the reaction [lipopolysaccharide, E. coli O26-B6 results in increased secretion of TNF protein] (PMID 25305410)
- zinc chloride inhibits the reaction [Tamoxifen results in increased expression of TNF protein] (PMID 31532279)
- Tamoxifen inhibits the reaction [2,3-bis(4-hydroxyphenyl)-propionitrile inhibits the reaction [Capsaicin results in increased activity of TRPV1 protein]] (PMID 18617618)
- Tamoxifen inhibits the reaction [Estradiol inhibits the reaction [Capsaicin results in increased activity of TRPV1 protein]] (PMID 18617618)
- Tamoxifen inhibits the reaction [Estradiol results in increased expression of VDR protein] (PMID 1315250)
- [Bexarotene co-treated with Tamoxifen] results in decreased expression of XLKD1 mRNA (PMID 17630414)

Effects on cell and tissue processes:
- BCL2 inhibits the reaction [Tamoxifen results in increased apoptotic process], in Neuroglia, Cell Line, Tumor (PMID 15606891)
- BCL2 promotes the reaction [Tamoxifen results in increased apoptotic process], in Neuroglia, Cell Line, Tumor (PMID 15606891)
- [Tamoxifen co-treated with Estrogens] results in increased apoptotic process, in Lactotrophs (PMID 12747936)
- Tamoxifen inhibits the reaction [Glucose results in decreased apoptotic process], in Cerebral Arteries, Muscle, Smooth, Vascular, Cells, Cultured (PMID 21413024)
- Tamoxifen results in increased apoptotic process, in Neuroglia, Cell Line, Tumor (PMID 15606891)
- Tamoxifen results in increased apoptotic process, in Liver, Hepatocytes (PMID 11485825)
- Tamoxifen results in increased apoptotic process, in Mammary Glands, Animal (PMID 12602925)
- Tamoxifen results in increased calcium-mediated signaling, in Neuroglia, Cell Line, Tumor (PMID 11034078)
- Tamoxifen results in increased cardiolipin biosynthetic process, in Liver (PMID 28138993)
- [Tamoxifen co-treated with Vinblastine] results in decreased cell cycle, in Prostate, Cell Line, Tumor (PMID 7753712)
- Tamoxifen results in decreased cell cycle, in Mammary Glands, Animal (PMID 12602925)
- Tamoxifen results in increased cell cycle, in Liver, Hepatocytes (PMID 11485825)
- [Tamoxifen co-treated with Vinblastine] results in increased cell death, in Prostate, Cell Line, Tumor (PMID 7753712)
- Tamoxifen inhibits the reaction [Neurotoxins results in increased cell death], in Neuroglia, Cell Line, Tumor (PMID 10715583)
- [Tamoxifen results in increased susceptibility to Lasalocid] which results in increased cell death, in Neuroglia, Cell Line, Tumor (PMID 11034078)
- Tamoxifen results in decreased cell population proliferation, in Endothelial Cells (PMID 11735166)
- Tamoxifen results in decreased cell population proliferation, in Uterus, Myocytes, Smooth Muscle, Cell Line, Tumor (PMID 7588234)
- Tamoxifen results in decreased cell population proliferation, in Mammary Glands, Animal (PMID 12602925)
- Tamoxifen results in increased cell population proliferation, in Liver, Hepatocytes (PMID 11485825)
- Tamoxifen results in increased cell population proliferation, in Liver (PMID 17219426)
- Tamoxifen results in increased detection of oxidative stress, in Liver (PMID 24486436)
- Tamoxifen results in decreased DNA methylation, in Liver (PMID 17219426)
- Tamoxifen inhibits the reaction [amitraz results in decreased dopamine catabolic process], in Prefrontal Cortex (PMID 28463726)
- Tamoxifen inhibits the reaction [amitraz results in decreased dopamine catabolic process], in Corpus Striatum (PMID 28463726)
- Tamoxifen inhibits the reaction [amitraz results in decreased dopamine catabolic process], in Hippocampus (PMID 28463726)
- Tamoxifen inhibits the reaction [[amitraz results in decreased dopamine catabolic process] which results in decreased abundance of 3,4-Dihydroxyphenylacetic Acid], in Prefrontal Cortex (PMID 28463726)
- Tamoxifen inhibits the reaction [[amitraz results in decreased dopamine catabolic process] which results in decreased abundance of 3,4-Dihydroxyphenylacetic Acid], in Corpus Striatum (PMID 28463726)
- Tamoxifen inhibits the reaction [[amitraz results in decreased dopamine catabolic process] which results in decreased abundance of 3,4-Dihydroxyphenylacetic Acid], in Hippocampus (PMID 28463726)
- Tamoxifen inhibits the reaction [[amitraz results in decreased dopamine catabolic process] which results in decreased abundance of Homovanillic Acid], in Prefrontal Cortex (PMID 28463726)
- Tamoxifen inhibits the reaction [[amitraz results in decreased dopamine catabolic process] which results in decreased abundance of Homovanillic Acid], in Corpus Striatum (PMID 28463726)
- Tamoxifen inhibits the reaction [[amitraz results in decreased dopamine catabolic process] which results in decreased abundance of Homovanillic Acid], in Hippocampus (PMID 28463726)
- Tamoxifen inhibits the reaction [[amitraz results in decreased dopamine catabolic process] which results in increased abundance of Dopamine], in Prefrontal Cortex (PMID 28463726)
- Tamoxifen inhibits the reaction [[amitraz results in decreased dopamine catabolic process] which results in increased abundance of Dopamine], in Corpus Striatum (PMID 28463726)
- Tamoxifen inhibits the reaction [[amitraz results in decreased dopamine catabolic process] which results in increased abundance of Dopamine], in Hippocampus (PMID 28463726)
- Tamoxifen results in increased dopamine catabolic process, in Prefrontal Cortex (PMID 28463726)
- Tamoxifen results in increased dopamine catabolic process, in Corpus Striatum (PMID 28463726)
- Tamoxifen results in increased dopamine catabolic process, in Hippocampus (PMID 28463726)
- [Tamoxifen results in increased dopamine catabolic process] which results in decreased abundance of Dopamine, in Prefrontal Cortex (PMID 28463726)
- [Tamoxifen results in increased dopamine catabolic process] which results in decreased abundance of Dopamine, in Corpus Striatum (PMID 28463726)
- [Tamoxifen results in increased dopamine catabolic process] which results in decreased abundance of Dopamine, in Hippocampus (PMID 28463726)
- [Tamoxifen results in increased dopamine catabolic process] which results in increased abundance of 3,4-Dihydroxyphenylacetic Acid, in Prefrontal Cortex (PMID 28463726)
- [Tamoxifen results in increased dopamine catabolic process] which results in increased abundance of 3,4-Dihydroxyphenylacetic Acid, in Corpus Striatum (PMID 28463726)
- [Tamoxifen results in increased dopamine catabolic process] which results in increased abundance of 3,4-Dihydroxyphenylacetic Acid, in Hippocampus (PMID 28463726)
- [Tamoxifen results in increased dopamine catabolic process] which results in increased abundance of Homovanillic Acid, in Prefrontal Cortex (PMID 28463726)
- [Tamoxifen results in increased dopamine catabolic process] which results in increased abundance of Homovanillic Acid, in Corpus Striatum (PMID 28463726)
- [Tamoxifen results in increased dopamine catabolic process] which results in increased abundance of Homovanillic Acid, in Hippocampus (PMID 28463726)
- Tamoxifen affects epididymis development, in Epididymis (PMID 34974146)
- Tamoxifen results in decreased estrous cycle, in Endocrine System, Genitalia, Female (PMID 27395752)
- Tamoxifen results in decreased gluconeogenesis, in Liver (PMID 21570382)
- Tamoxifen results in increased glycolytic process, in Liver (PMID 21570382)
- Tamoxifen inhibits the reaction [Testosterone inhibits the reaction [Streptozocin results in decreased long-term memory]], in Brain (PMID 24902786)
- Tamoxifen results in decreased luteinization, in Ovary (PMID 27395752)
- Glutathione inhibits the reaction [Tamoxifen results in increased membrane lipid catabolic process], in Mitochondria, Liver (PMID 17283165)
- [Tamoxifen results in decreased activity of NOA1 protein] which results in increased membrane lipid catabolic process, in Mitochondria, Liver (PMID 17283165)
- Tamoxifen results in decreased membrane lipid catabolic process, in Liver, Microsomes (PMID 1884432)
- Tamoxifen results in decreased membrane lipid catabolic process, in Heart, Microsomes (PMID 8494544)
- Tamoxifen results in decreased membrane lipid catabolic process, in Microsomes, Liver (PMID 8494544)
- Tamoxifen results in increased membrane lipid catabolic process, in Mitochondria, Liver (PMID 17283165)
- Tamoxifen results in increased membrane lipid catabolic process, in Liver (PMID 31532279)
- zinc chloride inhibits the reaction [Tamoxifen results in increased membrane lipid catabolic process], in Liver (PMID 31532279)
- Tamoxifen results in decreased memory, in Brain (PMID 24902786, 37392961)
- [Estradiol co-treated with Tamoxifen] inhibits the reaction [15-Hydroxy-11 alpha,9 alpha-(epoxymethano)prosta-5,13-dienoic Acid results in increased muscle contraction], in Aorta (PMID 28138957)
- Tamoxifen results in increased negative regulation of CREB transcription factor activity, in Brain, Hippocampus (PMID 37392961)
- Tamoxifen results in increased negative regulation of eating behavior (PMID 30672060)
- Tamoxifen results in increased negative regulation of multicellular organism growth, in Body Regions (PMID 30672060)
- Tamoxifen results in increased negative regulation of protein kinase B signaling, in Brain, Hippocampus (PMID 37392961)
- Tamoxifen inhibits the reaction [amitraz results in decreased norepinephrine catabolic process], in Prefrontal Cortex (PMID 28463726)
- Tamoxifen inhibits the reaction [amitraz results in decreased norepinephrine catabolic process], in Corpus Striatum (PMID 28463726)
- Tamoxifen inhibits the reaction [amitraz results in decreased norepinephrine catabolic process], in Hippocampus (PMID 28463726)
- Tamoxifen inhibits the reaction [[amitraz results in decreased norepinephrine catabolic process] which results in decreased abundance of Methoxyhydroxyphenylglycol], in Prefrontal Cortex (PMID 28463726)
- Tamoxifen inhibits the reaction [[amitraz results in decreased norepinephrine catabolic process] which results in decreased abundance of Methoxyhydroxyphenylglycol], in Corpus Striatum (PMID 28463726)
- Tamoxifen inhibits the reaction [[amitraz results in decreased norepinephrine catabolic process] which results in decreased abundance of Methoxyhydroxyphenylglycol], in Hippocampus (PMID 28463726)
- Tamoxifen inhibits the reaction [[amitraz results in decreased norepinephrine catabolic process] which results in increased abundance of Norepinephrine], in Prefrontal Cortex (PMID 28463726)
- Tamoxifen inhibits the reaction [[amitraz results in decreased norepinephrine catabolic process] which results in increased abundance of Norepinephrine], in Corpus Striatum (PMID 28463726)
- Tamoxifen inhibits the reaction [[amitraz results in decreased norepinephrine catabolic process] which results in increased abundance of Norepinephrine], in Hippocampus (PMID 28463726)
- Tamoxifen results in increased norepinephrine catabolic process, in Prefrontal Cortex (PMID 28463726)
- Tamoxifen results in increased norepinephrine catabolic process, in Corpus Striatum (PMID 28463726)
- Tamoxifen results in increased norepinephrine catabolic process, in Hippocampus (PMID 28463726)
- [Tamoxifen results in increased norepinephrine catabolic process] which results in decreased abundance of Norepinephrine, in Prefrontal Cortex (PMID 28463726)
- [Tamoxifen results in increased norepinephrine catabolic process] which results in decreased abundance of Norepinephrine, in Corpus Striatum (PMID 28463726)
- [Tamoxifen results in increased norepinephrine catabolic process] which results in decreased abundance of Norepinephrine, in Hippocampus (PMID 28463726)
- [Tamoxifen results in increased norepinephrine catabolic process] which results in increased abundance of Methoxyhydroxyphenylglycol, in Prefrontal Cortex (PMID 28463726)
- [Tamoxifen results in increased norepinephrine catabolic process] which results in increased abundance of Methoxyhydroxyphenylglycol, in Corpus Striatum (PMID 28463726)
- [Tamoxifen results in increased norepinephrine catabolic process] which results in increased abundance of Methoxyhydroxyphenylglycol, in Hippocampus (PMID 28463726)
- Tamoxifen results in increased ovarian follicle atresia, in Ovary (PMID 27395752)
- Tamoxifen affects phosphatidylcholine biosynthetic process, in Liver (PMID 28138993)
- Tamoxifen results in decreased phosphatidylcholine biosynthetic process, in Plasma (PMID 28138993)
- Tamoxifen results in decreased phosphatidylethanolamine biosynthetic process, in Plasma (PMID 28138993)
- Tamoxifen results in increased phosphatidylethanolamine biosynthetic process, in Liver (PMID 28138993)
- Tamoxifen results in increased phosphatidylinositol biosynthetic process, in Liver (PMID 28138993)
- Tamoxifen inhibits the reaction [Estradiol results in increased phosphatidylserine exposure on apoptotic cell surface], in Spermatogonia, Spermatocytes, Spermatids, Cells, Cultured (PMID 15545282)
- Dithiothreitol inhibits the reaction [Tamoxifen results in increased phospholipid biosynthetic process], in Hepatocytes, Cell Line (PMID 28552552)
- Tamoxifen results in decreased phospholipid biosynthetic process, in Plasma (PMID 28138993)
- Tamoxifen results in increased phospholipid biosynthetic process, in Hepatocytes, Cell Line (PMID 28552552)
- Tamoxifen results in increased phospholipid biosynthetic process, in Pancreas, Cell Line, Tumor (PMID 28552552)
- Tamoxifen inhibits the reaction [Estradiol results in increased positive regulation of cell death], in Spermatogonia, Spermatocytes, Spermatids, Cells, Cultured (PMID 15545282)
- Tamoxifen inhibits the reaction [Estradiol results in increased positive regulation of hydrogen peroxide biosynthetic process], in Spermatogonia, Spermatocytes, Spermatids, Cells, Cultured (PMID 15545282)
- Tamoxifen inhibits the reaction [Estradiol results in increased positive regulation of mitochondrial membrane potential], in Spermatogonia, Spermatocytes, Spermatids, Cells, Cultured (PMID 15545282)
- Tamoxifen inhibits the reaction [Estradiol results in increased positive regulation of nitric oxide biosynthetic process], in Spermatogonia, Spermatocytes, Spermatids, Cells, Cultured (PMID 15545282)
- Tamoxifen inhibits the reaction [Ethinyl Estradiol results in increased positive regulation of organ growth], in Uterus (PMID 27395752)
- Tamoxifen results in decreased positive regulation of organ growth, in Ovary (PMID 27395752)
- Tamoxifen inhibits the reaction [Estradiol results in increased positive regulation of superoxide anion generation], in Spermatogonia, Spermatocytes, Spermatids, Cells, Cultured (PMID 15545282)
- Tamoxifen inhibits the reaction [bisphenol A results in decreased reflex], in Spinal Cord, Motor Neurons (PMID 25595991)
- Tamoxifen affects regulation of glycogen metabolic process, in Liver (PMID 30672060)
- [Tamoxifen affects regulation of glycogen metabolic process] which results in decreased abundance of Glycogen, in Liver (PMID 30672060)
- [Tamoxifen results in increased abundance of Calcium] which results in decreased regulation of mitochondrial membrane potential, in Mitochondria, Liver (PMID 17283165)
- Tamoxifen affects regulation of organ growth, in Uterus (PMID 27395752)
- Tamoxifen results in increased response to oxidative stress, in Liver (PMID 31532279)
- zinc chloride inhibits the reaction [Tamoxifen results in increased response to oxidative stress], in Liver (PMID 31532279)
- Tamoxifen inhibits the reaction [amitraz results in decreased serotonin catabolic process], in Prefrontal Cortex (PMID 28463726)
- Tamoxifen inhibits the reaction [amitraz results in decreased serotonin catabolic process], in Corpus Striatum (PMID 28463726)
- Tamoxifen inhibits the reaction [amitraz results in decreased serotonin catabolic process], in Hippocampus (PMID 28463726)
- Tamoxifen inhibits the reaction [[amitraz results in decreased serotonin catabolic process] which results in decreased abundance of Hydroxyindoleacetic Acid], in Prefrontal Cortex (PMID 28463726)
- Tamoxifen inhibits the reaction [[amitraz results in decreased serotonin catabolic process] which results in decreased abundance of Hydroxyindoleacetic Acid], in Corpus Striatum (PMID 28463726)
- Tamoxifen inhibits the reaction [[amitraz results in decreased serotonin catabolic process] which results in decreased abundance of Hydroxyindoleacetic Acid], in Hippocampus (PMID 28463726)
- Tamoxifen inhibits the reaction [[amitraz results in decreased serotonin catabolic process] which results in increased abundance of Serotonin], in Prefrontal Cortex (PMID 28463726)
- Tamoxifen inhibits the reaction [[amitraz results in decreased serotonin catabolic process] which results in increased abundance of Serotonin], in Corpus Striatum (PMID 28463726)
- Tamoxifen inhibits the reaction [[amitraz results in decreased serotonin catabolic process] which results in increased abundance of Serotonin], in Hippocampus (PMID 28463726)
- Tamoxifen results in increased serotonin catabolic process, in Prefrontal Cortex (PMID 28463726)
- Tamoxifen results in increased serotonin catabolic process, in Corpus Striatum (PMID 28463726)
- Tamoxifen results in increased serotonin catabolic process, in Hippocampus (PMID 28463726)
- [Tamoxifen results in increased serotonin catabolic process] which results in decreased abundance of Serotonin, in Prefrontal Cortex (PMID 28463726)
- [Tamoxifen results in increased serotonin catabolic process] which results in decreased abundance of Serotonin, in Corpus Striatum (PMID 28463726)
- [Tamoxifen results in increased serotonin catabolic process] which results in decreased abundance of Serotonin, in Hippocampus (PMID 28463726)
- [Tamoxifen results in increased serotonin catabolic process] which results in increased abundance of Hydroxyindoleacetic Acid, in Prefrontal Cortex (PMID 28463726)
- [Tamoxifen results in increased serotonin catabolic process] which results in increased abundance of Hydroxyindoleacetic Acid, in Corpus Striatum (PMID 28463726)
- [Tamoxifen results in increased serotonin catabolic process] which results in increased abundance of Hydroxyindoleacetic Acid, in Hippocampus (PMID 28463726)
- Tamoxifen inhibits the reaction [Testosterone inhibits the reaction [Streptozocin results in decreased short-term memory]], in Brain (PMID 24902786)
- Tamoxifen affects spermatogenesis, in Epididymis (PMID 34974146)
- Tamoxifen results in increased spermatogenesis, in Testis (PMID 8070710)
- Tamoxifen results in decreased triglyceride biosynthetic process, in Plasma (PMID 28138993)
- Tamoxifen results in decreased triglyceride biosynthetic process, in Liver (PMID 28138993)
- Tamoxifen inhibits the reaction [amitraz results in increased tryptophan 5-monooxygenase activity], in Prefrontal Cortex (PMID 28463726)
- Tamoxifen inhibits the reaction [amitraz results in increased tryptophan 5-monooxygenase activity], in Corpus Striatum (PMID 28463726)
- Tamoxifen inhibits the reaction [amitraz results in increased tryptophan 5-monooxygenase activity], in Hippocampus (PMID 28463726)
- Tamoxifen results in decreased tryptophan 5-monooxygenase activity, in Prefrontal Cortex (PMID 28463726)
- Tamoxifen results in decreased tryptophan 5-monooxygenase activity, in Corpus Striatum (PMID 28463726)
- Tamoxifen results in decreased tryptophan 5-monooxygenase activity, in Hippocampus (PMID 28463726)
- [Ethinyl Estradiol co-treated with Tamoxifen] results in increased uterine epithelium development, in Uterus (PMID 24487097)
- [Ethinyl Estradiol co-treated with Tamoxifen] results in increased uterine gland development, in Uterus (PMID 24487097)
- Tamoxifen results in decreased uterine gland development, in Uterus (PMID 27395752)
- Tamoxifen inhibits the reaction [Nicotine results in increased vasodilation], in Kidney, Blood Vessels (PMID 21092740)
